# T-box(Arg) regulon

Organism: Clostridium perfringens ATCC 13124
Source: RegPrecise 3
Regulator type: RNA regulatory element
Size: 1 genes in 1 operons
Method: comparative genomics reconstruction; positions are relative to the first gene's start codon

Regulated operons:
- argS. Element: TAAAAAGTCTGTGAA... at -309 (score 97.7). Genes: argS (CPF_1915): Arginyl-tRNA synthetase (EC 6.1.1.19).

Biological process: Amino acid metabolism
Effector: Arg-tRNA
Regulator family: RF00230
Regulog: T-box(Arg) - Clostridiaceae
